D-Tagatose 6-phosphate (cpd00805) in ModelSEED biochemistry

formula C6H11O9P, charge -2, mass 259.0; SMILES O=P([O-])([O-])OC[C@H]1OC(O)(CO)[C@@H](O)[C@H]1O; InChIKey BGWGXPAPYGQALX-OEXCPVAWSA-L

Synonyms: 6-O-phosphonato-D-tagatofuranose; D-tagatofuranose 6-phosphate; tagatose-6-phosphate

KEGG C01097; MetaCyc TAGATOSE-6-PHOSPHATE; ChEBI 58695; BiGG tag6p__D

Formed in:
- ATP + D-Tagatose <=> ADP + H+ + D-Tagatose 6-phosphate (rxn02094, EC 2.7.1.101)
- 6-Phospho-D-galactose <=> D-Tagatose 6-phosphate (rxn02318, EC 5.3.1.26)
- NAD + Galactitol 1-phosphate <=> NADH + H+ + D-Tagatose 6-phosphate (rxn03856, EC 1.1.1.-, 1.1.1.251)
- H2O + D-Galactosamine 6-phosphate <=> NH3 + D-Tagatose 6-phosphate (rxn11877, EC 5.3.1.-)
- ATP + D-tagatofuranose <=> ADP + H+ + D-Tagatose 6-phosphate (rxn42776, EC 2.7.1.101)
Consumed in:
- ATP + D-Tagatose 6-phosphate <=> ADP + H+ + D-Tagatose 1,6-biphosphate (rxn02314, EC 2.7.1.11, 2.7.1.144)
- CTP + D-Tagatose 6-phosphate <=> H+ + CDP + D-Tagatose 1,6-biphosphate (rxn02315, EC 2.7.1.11)
- UTP + D-Tagatose 6-phosphate <=> UDP + H+ + D-Tagatose 1,6-biphosphate (rxn02316, EC 2.7.1.11)
- ITP + D-Tagatose 6-phosphate <=> H+ + IDP + D-Tagatose 1,6-biphosphate (rxn02317, EC 2.7.1.11)
- ATP + H+ + D-Tagatose 6-phosphate <=> ADP + D-Tagatose 1,6-biphosphate (rxn30050, EC 2.7.1.11)
- D-Tagatose 6-phosphate <=> keto-D-tagatose 6-phosphate (rxn42493)